Kit: innate immunity interactions
Curated in InnateDB. Organism: Mus musculus.

- CRK physically interacts with Kit (physical interaction). gst pull down, PMID 12878163
- Grb10 interacts with Kit (physical association). two hybrid, PMID 11809791; anti tag coimmunoprecipitation, fibroblast, kidney, PMID 11809791
- Kit physically interacts with Grb2 (physical interaction). two hybrid, PMID 10022833; two hybrid, PMID 10679268
- Kit physically interacts with Socs1 (physical interaction). two hybrid, PMID 10022833; two hybrid, PMID 14707129; two hybrid, PMID 10679268
- Pik3r1 physically interacts with Kit (physical interaction). coimmunoprecipitation, fibroblast, PMID 12878163; two hybrid, PMID 10022833; two hybrid, PMID 10679268
- Pik3r2 physically interacts with Kit (physical interaction). two hybrid, PMID 10022833
- Socs6 physically interacts with Kit (physical interaction). anti tag coimmunoprecipitation, fibroblast, kidney, PMID 14707129; two hybrid, PMID 14707129; gst pull down, pro-B cell, peripheral blood, PMID 14707129